Pathway figure: SUMO cycle
Paper: Rhabdoviruses, Antiviral Defense, and SUMO Pathway. Faten El Asmi, et al. Viruses. 2018 Dec;10(12):686. PMC6316701, F1
Automatic matches of the figure's words to Homo sapiens gene names (unchecked): SENP1, SENP2, SENP3, SENP5, RANBP2, SAE1, ZNF451, TRIM22, PIAS2, PIAS1, PIAS3, PIAS4, TOPORS

Caption: The SUMO cycle. SUMOylation is processed in five major steps: 1. Maturation: The immature form of SUMO is processed by specific proteases (SENPs) (to expose its C terminal diglycine (GG) motif (X: any amino acid). 2. Activation: in an ATP consuming reaction, the E1 activating enzyme (SAE1/2) activates the matured SUMO to form a high energy thioester bond. 3. Conjugation: SUMO is then transferred to the E2 conjugating enzyme (Ubc9) and form a thioester bond. 4. Ligation: SUMO is conjugated to its substrate with the help of an E3 ligase and 5. DeSUMOylation: SUMO can be removed from its target substrate by SENPs and engage in a new cycle.
